EC 2.4.2.4: thymidine phosphorylase (BRENDA) (part 13 of 13)
Reaction: thymidine + phosphate = thymine + 2-deoxy-alpha-D-ribose 1-phosphate

Protein in Salmonella enterica subsp. enterica serovar Typhimurium: studied in [Hoffee 1978, Bronckaers 2009b]; LT-2 [Blank 1975]; deoA (Q7CP66) [Balaev 2016]
Reaction and mechanism in Salmonella enterica subsp. enterica serovar Typhimurium: thymidine + phosphate = thymine + 2-deoxy-alpha-D-ribose 1-phosphate (ordered bi bi mechanism with the nucleoside the first substrate to add, and the pyrimidine base the last product to leave) [Blank 1975]
Natural substrates and products in Salmonella enterica subsp. enterica serovar Typhimurium: thymine + 2-deoxy-D-ribose 1-phosphate -> thymidine + phosphate (in Escherichia coli and Salmonella typhimurium thymidine phosphorylase plays an important role in metabolism of thymine auxotrophs and is necessary for the conversion of exogenous thymine to thymidine) [Hoffee 1978]; thymidine + phosphate <=> thymine + 2-deoxy-alpha-D-ribose 1-phosphate [Bronckaers 2009b]; thymidine + phosphate -> thymine + 2-deoxy-alpha-D-ribose 1-phosphate [Balaev 2016]
Substrates and products in Salmonella enterica subsp. enterica serovar Typhimurium: bromodeoxyuridine + phosphate -> bromouracil + 2-deoxy-D-ribose (at 40% the rate of thymidine) [Hoffee 1978, Blank 1975]; deoxyuridine + phosphate -> uracil + 2-deoxy-D-ribose 1-phosphate [Hoffee 1978, Blank 1975]; iododeoxyuridine + phosphate -> iodouracil + 2-deoxy-D-ribose [Hoffee 1978, Blank 1975]; no substrate: deoxycytidine [Hoffee 1978, Blank 1975]; no substrates: deoxyadenosine, deoxyguanosine [Hoffee 1978, Blank 1975]; thymidine + arsenate -> ? [Hoffee 1978, Blank 1975]; thymidine + phosphate -> thymine + 2-deoxy-D-ribose 1-phosphate [Hoffee 1978, Blank 1975]; specific for deoxyribonucleosides [Blank 1975]
Inhibitors (-) in Salmonella enterica subsp. enterica serovar Typhimurium: 2-deoxy-D-ribose (product inhibition) [Blank 1975]; 5-Hydroxymethyluracil (35% inactivation at 2 mM) [Blank 1975]; Bromouracil (100% inactivation at 1 mM) [Blank 1975]; deoxyadenosine (20% inactivation at 1 mM) [Blank 1975]; ribose 1-phosphate (20% inactivation at 1.5 mM) [Blank 1975]; thymine (product inhibition) [Blank 1975]; Uracil (84% inactivation at 2 mM) [Blank 1975]; uridine (competitive 27% inactivation at 1 mM) [Blank 1975]
KM in Salmonella enterica subsp. enterica serovar Typhimurium: 1.3 mM for arsenate [Hoffee 1978, Blank 1975]; 2.1 mM for thymidine [Hoffee 1978, Blank 1975]; 2.3 mM for phosphate [Hoffee 1978, Blank 1975]; 8 mM for deoxyuridine [Hoffee 1978, Blank 1975]
Specific activity in Salmonella enterica subsp. enterica serovar Typhimurium: 465 µmol/min/mg [Hoffee 1978, Blank 1975]
Subunits in Salmonella enterica subsp. enterica serovar Typhimurium: dimer (2 * 47000) [Hoffee 1978]; dimer (2 * 47000, SDS-disc gel electrophoresis) [Blank 1975]; x * 48000, SDS-PAGE [Balaev 2016]; x * 47000, calculated from amino acid sequence [Balaev 2016]
Molecular weight in Salmonella enterica subsp. enterica serovar Typhimurium: 47000 Da (2 * 47000) [Hoffee 1978]; 47000 Da (2 * 47000, SDS-disc gel electrophoresis) [Blank 1975]; 100000 Da (gel filtration) [Blank 1975]; 47000 Da (x * 47000, calculated from amino acid sequence) [Balaev 2016]; 48000 Da (x * 48000, SDS-PAGE) [Balaev 2016]
pH optimum in Salmonella enterica subsp. enterica serovar Typhimurium: 7.4 (assay at) [Hoffee 1978]; 7.5-8 (rapid decrease of activity above and below this range) [Hoffee 1978, Blank 1975]
pH range in Salmonella enterica subsp. enterica serovar Typhimurium: 7.5-8 (rapid decrease of activity above and below this range) [Hoffee 1978]
Temperature optimum in Salmonella enterica subsp. enterica serovar Typhimurium: 37 °C (assay at) [Hoffee 1978]
Stability in Salmonella enterica subsp. enterica serovar Typhimurium: 2-mercaptoethanol and sucrose stabilize during preincubation procedure with ammonium sulfate [Hoffee 1978, Blank 1975]; quite labile during purification [Hoffee 1978, Blank 1975]
Storage in Salmonella enterica subsp. enterica serovar Typhimurium: 4°C, 10 mM potassium phosphate, pH 7.5, 10 mM 2-mercaptoethanol, 20% sucrose, stable for 3 months [Hoffee 1978, Blank 1975]
Crystal structure in Salmonella enterica subsp. enterica serovar Typhimurium: sitting drop vapor diffusion method, using 0.2 M potassium thiocyanate, 0.1 M bis-Tris propane, 20% (w/v) PEG 3350 pH 7.5 (unliganded enzyme), or 0.1 M Bicine, 1.6 M (NH4)2SO4 pH 9.0 (in complex with thymidine), or 0.1 M citric acid, 10% (w/v) PEG 6000 pH 5.0 (in complex with uridine) [Balaev 2016]
Cloning in Salmonella enterica subsp. enterica serovar Typhimurium: expressed in Escherichia coli BL21(DE3) cells [Balaev 2016]
Purification in Salmonella enterica subsp. enterica serovar Typhimurium: 257fold [Blank 1975]; native enzyme [Bronckaers 2009b]; Ni Sepharose 6 column chromatography and Superdex 200 gel filtration [Balaev 2016]
Names used in Salmonella enterica subsp. enterica serovar Typhimurium: deoA [Balaev 2016]

Protein in Lacticaseibacillus casei: studied in [Avraham 1990, Avraham 1988]
Reaction and mechanism in Lacticaseibacillus casei: thymidine + phosphate = thymine + 2-deoxy-alpha-D-ribose 1-phosphate (mechanism) [Avraham 1990]
Substrates and products in Lacticaseibacillus casei: 5-deoxythymidine + phosphate -> thymine + 2,5-dideoxyribose 1-phosphate [Avraham 1990]; 5-fluorouridine + phosphate -> 5-fluorouracil + ribose 1-phosphate [Avraham 1990]; bromodeoxyuridine + phosphate -> bromouracil + 2-deoxy-D-ribose [Avraham 1990]; deoxyuridine + phosphate -> uracil + 2-deoxy-D-ribose 1-phosphate [Avraham 1990]; specificity towards the deoxyribosyl moiety of the substrate [Avraham 1990]; nonsubstituted pyrimidine moiety or one which is substituted in position 5 required [Avraham 1990]; thymidine + phosphate -> thymine + 2-deoxy-D-ribose 1-phosphate [Avraham 1990]; thymine arabinoside + phosphate -> thymine + arabinose 1-phosphate [Avraham 1990]; thymidine + phosphate <=> thymine + 2-deoxy-D-ribose 1-phosphate [Avraham 1988]
Inhibitors (-) in Lacticaseibacillus casei: 2-deoxy-D-ribose (competitive) [Avraham 1990]; deoxyribose-1-phosphate [Avraham 1990]; thymine [Avraham 1990]; 5-bromo-2-deoxyuridine (100% inhibition at 10 mM) [Avraham 1988]; 5-fluorodeoxyuridine (80% inhibition at 10 mM) [Avraham 1988]; 6-Methyluracil (competitive, 86% inhibition at 10 mM and 36% inhibition at 1 mM) [Avraham 1988]
Ki in Lacticaseibacillus casei: 0.67 mM for deoxyribose-1-phosphate [Avraham 1990]; 1.6 mM for 6-Methyluracil [Avraham 1988]
KM in Lacticaseibacillus casei: 0.1 mM for phosphate [Avraham 1990, Avraham 1988]; 0.00166 mM for thymidine [Avraham 1988]
Specific activity in Lacticaseibacillus casei: 1100 µmol/min/mg [Avraham 1990]; 111 µmol/min/mg [Avraham 1988]
Subunits in Lacticaseibacillus casei: dimer (2 * 38000, SDS-PAGE) [Avraham 1990]
Molecular weight in Lacticaseibacillus casei: 38000 Da (2 * 38000, SDS-PAGE) [Avraham 1990]; 80000 Da (gel filtration) [Avraham 1990]
pH optimum in Lacticaseibacillus casei: 6 [Avraham 1990, Avraham 1988]
Thermal stability in Lacticaseibacillus casei: 55 °C (40 min, 10% loss of activity) [Avraham 1988]; 60 °C (20 min, complete loss of activity) [Avraham 1988]
Storage in Lacticaseibacillus casei: 5°C, 90% loss of activity after 3-4 days [Avraham 1990]
Purification in Lacticaseibacillus casei: homogeneity [Avraham 1990]

Protein in Mycoplasma pneumoniae: deoA (P75052) [Wang 2014]
Natural substrates and products in Mycoplasma pneumoniae: thymidine + phosphate -> thymine + 2-deoxy-alpha-D-ribose 1-phosphate [Wang 2014]
Inhibitors (-) in Mycoplasma pneumoniae: 5-fluorocytosine [Wang 2014]; 5-fluorodeoxyuridine [Wang 2014]; 5-fluorouracil [Wang 2014]; 5-iododeoxyuridine [Wang 2014]; 6-thioguanine [Wang 2014]; acyclovir [Wang 2014]; Cidofovir [Wang 2014]; dipyridamole [Wang 2014]; gancyclovir [Wang 2014]; gemcitabine [Wang 2014]; not inhibited by pyrimethamine, fludarabine phosphate, lamivudine, adefovir depivoxil, 5-azacytidine, azathioprine, arabinosyl adenine, zalcitabine, caffeine, 7-(2,3-dihydroxypropyl)theophylline, theophylline, allopurinol, 6-mercaptopurine, and valacyclovir [Wang 2014]; mycophenolate mofetil [Wang 2014]; pentoxifylline [Wang 2014]; ribavirin [Wang 2014]; stavudine [Wang 2014]; trifluorothymidine [Wang 2014]; zidovudine [Wang 2014]
Function in Mycoplasma pneumoniae: physiological function (thymidine phosphorylase is not essential for Mycoplasma pneumoniae survival) [Wang 2014]
Names used in Mycoplasma pneumoniae: deoA [Wang 2014]

Protein in Cavia porcellus: studied in [Zimmerman 1964a]
Substrates and products in Cavia porcellus: the enzyme in some tissues also catalyzes deoxyribonucleosyltransferase reaction of the type catalyzed by EC 2.4.2.6: 2-deoxy-D-ribosyl-base1 + base2 = 2-deoxy-D-ribosyl-base2 + base1 [Zimmerman 1964a]; thymidine + phosphate -> thymine + 2-deoxy-D-ribose 1-phosphate [Zimmerman 1964a]
Source tissue in Cavia porcellus: kidney [Zimmerman 1964a]; liver [Zimmerman 1964a]; spleen [Zimmerman 1964a]
pH optimum in Cavia porcellus: 6 (around) [Zimmerman 1964a]; 7.4 (assay at) [Zimmerman 1964a]

Protein in Mesocricetus auratus: studied in [Zimmerman 1964a]
Substrates and products in Mesocricetus auratus: the enzyme in some tissues also catalyzes deoxyribonucleosyltransferase reaction of the type catalyzed by EC 2.4.2.6: 2-deoxy-D-ribosyl-base1 + base2 = 2-deoxy-D-ribosyl-base2 + base1 [Zimmerman 1964a]; thymidine + phosphate -> thymine + 2-deoxy-D-ribose 1-phosphate [Zimmerman 1964a]
Source tissue in Mesocricetus auratus: kidney [Zimmerman 1964a]; liver [Zimmerman 1964a]
pH optimum in Mesocricetus auratus: 6 (around) [Zimmerman 1964a]; 7.4 (assay at) [Zimmerman 1964a]

Protein in Escherichia coli B / ATCC 11303: studied in [Zimmerman 1964b]
Natural substrates and products in Escherichia coli B / ATCC 11303: thymine + 2-deoxy-D-ribose 1-phosphate -> thymidine + phosphate (enzyme also catalyzes the nucleoside deoxyribosyltransferase reaction with pyrimidine deoxyribonucleosides, ec2.4.2.6) [Zimmerman 1964b]
Substrates and products in Escherichia coli B / ATCC 11303: the enzyme in some tissues also catalyzes deoxyribonucleosyltransferase reaction of the type catalyzed by EC 2.4.2.6: 2-deoxy-D-ribosyl-base1 + base2 = 2-deoxy-D-ribosyl-base2 + base1 [Zimmerman 1964b]; thymidine + phosphate -> thymine + 2-deoxy-D-ribose 1-phosphate [Zimmerman 1964b]

Protein in Geobacillus stearothermophilus: studied in [Bronckaers 2009b]
Natural substrates and products in Geobacillus stearothermophilus: thymidine + phosphate <=> thymine + 2-deoxy-alpha-D-ribose 1-phosphate [Bronckaers 2009b]
Substrates and products in Geobacillus stearothermophilus: closing/opening motion in the presence of substrate, product, and transition state, molecular dynamic simulation [Bronckaers 2009b]

Protein in Giardia intestinalis: studied in [Lee 1988]
Substrates and products in Giardia intestinalis: uridine + phosphate -> uracil + ribose 1-phosphate (the activities of uridine, deoxyuridine and thymidine phosphorylases from Giardia lamblia remain associated throughout purification, suggesting that a single enzyme is responsible for the 3 activities) [Lee 1988]

Protein in Mus musculus C57Bl6/J: C57Bl6/J mice [Lopez 2009]
Natural substrates and products in Mus musculus C57Bl6/J: thymidine + phosphate <=> thymine + 2-deoxy-alpha-D-ribose 1-phosphate [Lopez 2009]

Protein in Mycoplasma pneumoniae M129: deoA (P75052) [Wang 2014]
Natural substrates and products in Mycoplasma pneumoniae M129: thymidine + phosphate -> thymine + 2-deoxy-alpha-D-ribose 1-phosphate [Wang 2014]

References:
[Zimmerman 1964a] Zimmerman, M.; Seidenberg, J. Deoxyribosyl transfer. I. Thymidine phosphorylase and nucleoside deoxyribosyltransferase in normal and malignant tissues (1964), J. Biol. Chem., 239, 2618-2621.
[Lee 1988] Lee, C.S.; Jimenez, B.M.; O'Sullivan, W.J. Purification and characterization of uridine (thymidine) phosphorylase from Giardia lamblia (1988), Mol. Biochem. Parasitol., 30, 271-287.
[Hoffee 1978] Hoffee, P.A.; Blank, J. Thymidine phosphorylase from Salmonella typhimurium (1978), Methods Enzymol., 51, 437-442.
[Zimmerman 1964b] Zimmerman, M. Deoxyribosyl transfer. II. Nucleoside:pyrimidine deoxyribosyltransferase activity of three partially purified thymidine phosphorylases (1964), J. Biol. Chem., 239, 2622-2627.
[Blank 1975] Blank, J.G.; Hoffee, P.A. Purification and properties of thymidine phosphorylase from Salmonella typhimurium (1975), Arch. Biochem. Biophys., 168, 259-265.
[Avraham 1990] Avraham, Y.; Grossowicz, N.; Yashphe, J. Purification and characterization of uridine and thymidine phosphorylase from Lactobacillus casei (1990), Biochim. Biophys. Acta, 1040, 287-293.
[Avraham 1988] Avraham, Y.; Yashphe, J.; Grossowicz, N. Thymidine phosphorylase and uridine phosphorylase of Lactobacillus casei (1988), FEMS Microbiol. Lett., 56, 29-34.
[Lopez 2009] Lopez, L.C.; Akman, H.O.; Garcia-Cazorla, A.; Dorado, B.; Marti, R.; Nishino, I.; Tadesse, S.; Pizzorno, G.; Shungu, D.; Bonilla, E.; Tanji, K.; Hirano, M. Unbalanced deoxynucleotide pools cause mitochondrial DNA instability in thymidine phosphorylase-deficient mice (2009), Hum. Mol. Genet., 18, 714-722.
[Bronckaers 2009b] Bronckaers, A.; Gago, F.; Balzarini, J.; Liekens, S. The dual role of thymidine phosphorylase in cancer development and chemotherapy (2009), Med. Res. Rev., 29, 903-953.
[Balaev 2016] Balaev, V.V.; Lashkov, A.A.; Gabdulkhakov, A.G.; Dontsova, M.V.; Seregina, T.A.; Mironov, A.S.; Betzel, C.; Mikhailov, A.M. Structural investigation of the thymidine phosphorylase from Salmonella typhimurium in the unliganded state and its complexes with thymidine and uridine (2016), Acta Crystallogr. Sect. F, 72, 224-233.
[Wang 2014] Wang, L.; Schmidl, S.R.; Stuelke, J. Mycoplasma pneumoniae thymidine phosphorylase (2014), Nucleosides Nucleotides Nucleic Acids, 33, 296-304.